ifn gamma signaling pathway
Signed pathway graph from BioCarta. Organism: Homo sapiens.
Genes (4): IFNG, JAK1, JAK2, STAT1

- IFN-gamma R-alpha/IFN-gamma R-beta/JAK1/JAK2 is a complex of IFN-gamma R-beta/JAK2, IFN-gamma R-alpha/JAK1
- IFN-gamma/IFN-gamma R-alpha/IFN-gamma R-beta/IFN-gamma R-alpha/IFN-gamma R-beta/JAK1/JAK1/JAK2/JAK2 is a complex of IFN-gamma R-alpha/IFN-gamma R-beta/JAK1/JAK2, IFNG
- IFN-gamma/IFN-gamma R-alpha/IFN-gamma R-beta/IFN-gamma R-alpha/IFN-gamma R-beta/JAK1/JAK1/JAK2/JAK2 activates or gives rise to (+) STAT1
- STAT1/STAT1 (GAF) is a complex of STAT1
- STAT1/STAT1 (GAF) activates or gives rise to (+) STAT1/STAT1 (GAF)